# HTH-type transcriptional regulator AdiY (adiY, b4116, UniProt P33234)

Organism: Escherichia coli K-12 MG1655
General function: transcription, DNA-templated

## Gene Ontology
Function: positive regulation of transcription, DNA-templated; sequence-specific DNA binding; sequence-specific DNA binding transcription factor activity; transcription, DNA-templated